# Semagacestat (USAN/INN)
KEGG drug D09377

## Properties
* Formula: C19H27N3O4
* Exact mass: 361.2002
* Mol weight: 361.43

## Efficacy
* Dementia therapeutic agent, gamma-Secretase inhibitor

## Targets
* PSEN1/PSENEN/NCSTN/APH1A

## Pathways of the targets
* Notch signaling pathway (hsa04330)
* Neurotrophin signaling pathway (hsa04722)
* Alzheimer disease (hsa05010)

## Classification
* Target-based classification of drugs > Peptidases and inhibitors > Aspartic peptidases > Presenilin family > PSEN1/PSENEN/NCSTN/APH1A

## Comment
* Treatment of Alzheimer's disease

## Cross-references
* CAS: 425386-60-3
* PubChem: 96026057
* PDB-CCD: ESF[PDBj]
* LigandBox: D09377
